CDP-diacylglycerol biosynthesis in Shewanella halifaxensis (strain HAW-EB4)

Class: Phospholipid metabolism

Sub-pathway: CDP-diacylglycerol from sn-glycerol 3-phosphate
Step 1 of 3: Glycerol-3-phosphate acyltransferase, gene plsB (Shal_0271), UniProt B0TNU4, EC 2.3.1.15
  sn-glycerol 3-phosphate + an acyl-CoA = a 1-acyl-sn-glycero-3-phosphate + CoA [RHEA:15325]
  Location: Cell inner membrane; Peripheral membrane protein; Cytoplasmic side
  Evidence for the pathway: by sequence model
